1,2-di-(9Z-octadecenoyl)-glycerol (cpd39918) in ModelSEED biochemistry

formula C39H72O5, charge 0; SMILES CCCCCCCC/C=C\CCCCCCCC(=O)OCC(CO)OC(=O)CCCCCCC/C=C\CCCCCCCC; InChIKey AFSHUZFNMVJNKX-CLFAGFIQSA-N

Synonyms: 1,2-Diolein; 3-hydroxypropane-1,2-diyl (9Z)bis-octadec-9-enoate; 9-octadecenoic acid (Z)-, 1-(hydroxymethyl)-1,2-ethanediyl ester

ChEBI 52323

Formed in:
- Oleoyl-CoA + 1-(9Z-octadecenoyl)-glycerol <=> CoA + 1,2-di-(9Z-octadecenoyl)-glycerol (rxn50740)
- 2 1-(9Z-octadecenoyl)-glycerol <=> Glycerol + 1,2-di-(9Z-octadecenoyl)-glycerol (rxn50792)
- H2O + Glycerol trioleate => H+ + Oleate + 1,2-di-(9Z-octadecenoyl)-glycerol (rxn50798)
- Oleoyl-CoA + 2-mono-C18:1 <=> CoA + 1,2-di-(9Z-octadecenoyl)-glycerol (rxn51095)
- 1,2-(9Z-octadecenoyl)-sn-glycero-3-phosphocholine + 2-mono-C18:1 <=> 1-Oleoylglycerophosphocholine + 1,2-di-(9Z-octadecenoyl)-glycerol (rxn51879)
Consumed in:
- 1,2-di-(9Z-octadecenoyl)-glycerol + 1-(9Z-octadecenoyl)-glycerol <=> Glycerol + Glycerol trioleate (rxn50793)
- H2O + 1,2-di-(9Z-octadecenoyl)-glycerol <=> H+ + Oleate + (9Z-octadecenoyl)-glycerol (rxn50815)
- H2O + 1,2-di-(9Z-octadecenoyl)-glycerol => H+ + Oleate + 2-mono-C18:1 (rxn50849)
- H2O + 1,2-di-(9Z-octadecenoyl)-glycerol => H+ + Oleate + 1-(9Z-octadecenoyl)-glycerol (rxn51286)
- CDPcholine + 1,2-di-(9Z-octadecenoyl)-glycerol <=> CMP + H+ + 1,2-(9Z-octadecenoyl)-sn-glycero-3-phosphocholine (rxn51890)
- CDPethanolamine + 1,2-di-(9Z-octadecenoyl)-glycerol <=> CMP + H+ + 1,2-(9Z-octadecenoyl)-sn-glycero-3-phosphoethanolamine (rxn51891)